Prss56 (MGI:MGI:1916703)
Organism: Mus musculus
Type: Gene Ontology causal activity model

Annotated activities:
- Prss56 acts causally upstream of or within camera-type eye development [mutant phenotype: PMID 21532570]